Reaction: S-Adenosyl-L-methionine + 31-Norcycloartenol <-> Unknown + S-Adenosyl-L-homocysteine (SABIO-RK)

Glycine max: sterol 24-C-methyltransferase (EC 2.1.1.41), Q43445. Source: Biosynthesis of phytosterols. Kinetic mechanism for the enzymatic C-methylation of sterols (PMID 12807886).
  31-Norcycloartenol + S-Adenosyl-L-methionine => S-Adenosyl-L-homocysteine + Unknown; rate law Michaelis-Menten; recombinant; pH 7.5, 35 °C; Km(31-Norcycloartenol) 3.2e-05 M, concentration(31-Norcycloartenol) 5e-06 to 0.0002 M, Vmax 8.667e-12 mol/s, concentration(S-Adenosyl-L-methionine) 5e-05 M